# HrcA regulon

Organism: Streptococcus gordonii str. Challis substr. CH1
Source: RegPrecise 3
Regulator type: Transcription factor
Regulation mode: repressor
Size: 4 genes in 2 operons
Method: comparative genomics reconstruction; positions are relative to the first gene's start codon

Regulated operons:
Operon hrcA-grpE
  Sites: TTAGCACTCTTGCAAAAAGAGTGCTAA at -142 (score 7.9); TTAGCACTCAAAGTGGTCGAGTGCTAA at -59 (score 6.3)
  hrcA (SGO_0400): Heat shock response transcriptional regulator HrcA, HrcA family
  grpE (SGO_0401): Heat shock protein GrpE
Operon groS-groL
  Site: TTAGCACTCGATAGACGAGAGTGCTAA at -50 (score 7.3)
  groS (SGO_1886): Heat shock protein 60 family co-chaperone GroES
  groL (SGO_1885): Heat shock protein 60 family chaperone GroEL

Biological process: Heat shock response
Effector: Heat shock
Regulator family: HrcA
Regulator locus tag: SGO_0400
Regulog: HrcA - Streptococcaceae
